EC 1.1.1.20: glucuronolactone reductase (BRENDA)
Synonyms: GRase, gulonolactone dehydrogenase, reductase, glucuronolactone
KEGG pathways: Ascorbate and aldarate metabolism; Pentose and glucuronate interconversions
BRENDA pathways: ascorbate metabolism

Protein:
- Rattus norvegicus [Hayashi 1984, Nandi 1991]

Natural substrates and products:
- L-gulono-1,4-lactone + NADP+ -> D-glucurono-3,6-lactone + NADPH; Rattus norvegicus [Hayashi 1984]

Substrates and products:
- D-galacturonic acid + NADPH -> ?; Rattus norvegicus [Hayashi 1984]
- D-glucuronic acid + NADPH -> L-gulonic acid + NADP+; Rattus norvegicus [Hayashi 1984]
- D-glucurono-3,6-lactone + NADPH <=> D-gulono-1,4-lactone + NADP+ (oxidation activity is very low); Rattus norvegicus [Hayashi 1984]
- D-iduronic acid + NADPH -> ?; Rattus norvegicus [Hayashi 1984]
- erythrose + NADPH -> glycerol + NADP+; Rattus norvegicus [Hayashi 1984]
- glyceraldehyde + NADPH -> ?; Rattus norvegicus [Hayashi 1984]

Cofactors:
- NADH (NADPH is 145-times as effective as NADH); Rattus norvegicus [Hayashi 1984]
- NADP+; Rattus norvegicus [Hayashi 1984]
- NADPH (NADPH is 145-times as effective as NADH); Rattus norvegicus [Hayashi 1984]

Inhibitors (-):
- Barbital; Rattus norvegicus [Hayashi 1984]
- barbiturates; Rattus norvegicus [Hayashi 1984]
- dithiothreitol; Rattus norvegicus [Hayashi 1984]
- Hg2+; Rattus norvegicus [Hayashi 1984]
- iodoacetic acid; Rattus norvegicus [Hayashi 1984]
- NaF; Rattus norvegicus [Hayashi 1984]
- Phenobarbital; Rattus norvegicus [Hayashi 1984]
- Zn2+; Rattus norvegicus [Hayashi 1984]

KM:
- 0.045 mM for NADPH (with D-glucuronic acid); Rattus norvegicus [Hayashi 1984]
- 4 mM for D-galacturonic acid; Rattus norvegicus [Hayashi 1984]
- 6 mM for D-glucuronic acid (L-iduronic acid); Rattus norvegicus [Hayashi 1984]
- 9 mM for D-glucuronolactone; Rattus norvegicus [Hayashi 1984]

Specific activity:
- 13450 U/min * mg, 1 unit is defined as change of absorbance of 0.01/min at 340 nm; Rattus norvegicus [Hayashi 1984]

Localisation:
- cytoplasm; Rattus norvegicus [Hayashi 1984]

Source tissue:
- kidney; Rattus norvegicus [Hayashi 1984]
- liver; Rattus norvegicus [Nandi 1991]

Subunits:
- monomer (1 * 40000, SDS-PAGE); Rattus norvegicus [Hayashi 1984]

Molecular weight:
- 40000 Da (1 * 40000, SDS-PAGE); Rattus norvegicus [Hayashi 1984]
- 41000 Da (gel filtration); Rattus norvegicus [Hayashi 1984]

pH optimum:
- 5.5-7.5 (DL-glyceraldehyde); Rattus norvegicus [Hayashi 1984]
- 6-7 (D-glucuronic acid); Rattus norvegicus [Hayashi 1984]
- 9.5 (broad, oxidation of glycerol and L-gulonolactone); Rattus norvegicus [Hayashi 1984]

Thermal stability:
- 40 °C (180 min, 50% loss of activity); Rattus norvegicus [Hayashi 1984]
- 40 °C (30 min, 20% loss of activity); Rattus norvegicus [Hayashi 1984]
- 40 °C (60 min, 30% loss of activity); Rattus norvegicus [Hayashi 1984]

Stability:
- freezing and thawing: 3 times causes 25% decrease of activity, 5 times causes 40% decrease of activity; Rattus norvegicus [Hayashi 1984]

Storage:
- -80°C, 10 days, 30% loss of activity; Rattus norvegicus [Hayashi 1984]
- 0°C, 2 months, less than 10% loss of activity; Rattus norvegicus [Hayashi 1984]

References:
[Hayashi 1984] Hayashi, S.; Watanabe, M.; Kimura, A. Enzymatic determination of free glucoronic acid with glucuronolactone reductase. I. isolation and purification of glucoronolactone reductase from rat kidney (1984), J. Biochem., 95, 223-232.
[Nandi 1991] Nandi, A.; Chatterjee, I.B. Interrelation of xanthine oxidase and dehydrogenase and L-gulonolactone oxidase in animal tissue (1991), Indian J. Exp. Biol., 29, 574-578.